Pathway: peptidoglycan biosynthesis
Organism: Pediococcus pentosaceus (strain ATCC 25745 / CCUG 21536 / LMG 10740 / 183-1w)

Class: Cell wall biogenesis

Member: D-alanine--D-alanine ligase, gene ddl (PEPE_1302), UniProt Q03EM9, EC 6.3.2.4
  2 D-alanine + ATP = D-alanyl-D-alanine + ADP + phosphate + H(+) [RHEA:11224]
  Cofactors: Mg(2+), Mn(2+)
  Location: Cytoplasm
  Evidence for the pathway: by sequence model
Member: Phospho-N-acetylmuramoyl-pentapeptide-transferase, gene mraY (PEPE_1188), UniProt Q03EY0, EC 2.7.8.13
  UDP-N-acetyl-alpha-D-muramoyl-L-alanyl-gamma-D-glutamyl-L-lysyl-D-alanyl-D-alanine + di-trans,octa-cis-undecaprenyl phosphate = Mur2Ac(oyl-L-Ala-gamma-D-Glu-L-Lys-D-Ala-D-Ala)-di-trans,octa-cis-undecaprenyl diphosphate + UMP [RHEA:21920]
  Cofactors: Mg(2+)
  Location: Cell membrane; Multi-pass membrane protein
  Evidence for the pathway: by sequence model
Member: UDP-N-acetylenolpyruvoylglucosamine reductase, gene murB (PEPE_0474), UniProt Q03GV3, EC 1.3.1.98
  UDP-N-acetyl-alpha-D-muramate + NADP(+) = UDP-N-acetyl-3-O-(1-carboxyvinyl)-alpha-D-glucosamine + NADPH + H(+) [RHEA:12248]
  Cofactors: FAD
  Location: Cytoplasm
  Function: Cell wall formation.
  Evidence for the pathway: by sequence model
Member: UDP-N-acetylmuramate--L-alanine ligase, gene murC (PEPE_0686), UniProt Q03GC5, EC 6.3.2.8
  UDP-N-acetyl-alpha-D-muramate + L-alanine + ATP = UDP-N-acetyl-alpha-D-muramoyl-L-alanine + ADP + phosphate + H(+) [RHEA:23372]
  Location: Cytoplasm
  Evidence for the pathway: by sequence model
Member: UDP-N-acetylmuramoylalanine--D-glutamate ligase, gene murD (PEPE_1187), UniProt Q03EY1, EC 6.3.2.9
  UDP-N-acetyl-alpha-D-muramoyl-L-alanine + D-glutamate + ATP = UDP-N-acetyl-alpha-D-muramoyl-L-alanyl-D-glutamate + ADP + phosphate + H(+) [RHEA:16429]
  Location: Cytoplasm
  Function: Cell wall formation. Catalyzes the addition of glutamate to the nucleotide precursor UDP-N-acetylmuramoyl-L-alanine (UMA).
  Evidence for the pathway: by sequence model
Member: UDP-N-acetylglucosamine--N-acetylmuramyl-(pentapeptide) pyrophosphoryl-undecaprenol N-acetylglucosamine transferase, gene murG (PEPE_1186), UniProt Q03EY2, EC 2.4.1.227
  Mur2Ac(oyl-L-Ala-gamma-D-Glu-L-Lys-D-Ala-D-Ala)-di-trans,octa-cis-undecaprenyl diphosphate + UDP-N-acetyl-alpha-D-glucosamine = beta-D-GlcNAc-(1->4)-Mur2Ac(oyl-L-Ala-gamma-D-Glu-L-Lys-D-Ala-D-Ala)-di-trans,octa-cis-undecaprenyl diphosphate + UDP + H(+) [RHEA:23192]
  Location: Cell membrane; Peripheral membrane protein; Cytoplasmic side
  Evidence for the pathway: by sequence model
Member: Glutamate racemase, gene murI (PEPE_1257), UniProt Q03ES4, EC 5.1.1.3
  L-glutamate = D-glutamate [RHEA:12813]
  Evidence for the pathway: by sequence model
